Compound: Delphinidin 5-O-beta-D-glucoside 3-O-beta-D-sambubioside
KEGG compound C20494

Properties:
- Formula: C32H39O21
- Exact mass: 759.1984
- Mol weight: 759.64

Reactions:
- Delphinidin 3-O-beta-D-sambubioside + UDP-glucose <=> Delphinidin 5-O-beta-D-glucoside 3-O-beta-D-sambubioside + UDP (R10295, EC 2.4.1.295)

Pathways:
- Anthocyanin biosynthesis (map00942)

Classification:
- Lipids > PK  Polyketides > PK12 Flavonoids > PK1201 Anthocyanidins
- Glycosides > O-glycosides > Anthocyanin glycosides > Glycosylated delphinidin
- Dietary phytochemicals [br08012.html] > Flavonoids

Cross-references:
- PubChem: 172232243
- ChEBI: 138820
- LIPIDMAPS: LMPK12010286
